Organism: Homo sapiens

Regulation collected from pathway and interaction resources:
1. AR (Androgen receptor) regulates transcription of [this gene product] [HTRIdb; PMID 20610535]
2. FOXP3 (Forkhead box protein P3) regulates transcription of [this gene product] [HTRIdb; PMID 20554955]
3. NR1I2 (Nuclear receptor subfamily 1 group I member 2) induces transcription of [this gene product] [HTRI, HTRIdb, DoRothEA confidence D; PMID 19129222]

Intercellular roles and location: intracellular, transmembrane

Target: FOCAD
Identifier: Q5VW36
Protein name: Focadhesin